Gata3: innate immunity interactions
Curated in InnateDB. Organism: Mus musculus.

Gata3 interacts with Ecm1 (transcriptional regulation). chromatin immunoprecipitation assay, T cell, PMID 21217760
Gata3 interacts with Il3 (physical association). chromatin immunoprecipitation assay, T cell, spleen, PMID 21131966
Gata3 interacts with Il4 (physical association). chromatin immunoprecipitation assay, T cell, spleen, PMID 21131966
Gata3 interacts with Il4 (physical association; Il4 dna). chromatin immunoprecipitation assays, T-helper 2 cell, PMID 15963784
Gata3 interacts with Med1 (physical association). pull down, PMID 11724781
Gata3 interacts with Pcgf2 (physical association; Gata3 dna). chromatin immunoprecipitation assay, T-helper 2 cell, spleen, PMID 21624129
Gata3 interacts with Runx3 (physical association; Gata3 dna). coimmunoprecipitation, T cell, spleen, PMID 19933870
Gata3 interacts with Sfpi1 (physical association). anti bait coimmunoprecipitation, T-helper 2 cell, PMID 19592658
Gata3 interacts with Stat6 (physical association; Gata3 dna). chromatin immunoprecipitation assay, T-helper 2 cell, spleen, PMID 20620946
Gata3 interacts with Tbx21 (physical association). anti tag coimmunoprecipitation, epithelial cell, embryonic kidney cell line, PMID 15662016; coimmunoprecipitation, thymocyte, PMID 15662016; two hybrid, epithelial cell, ovary cell line, PMID 20211142
Gata3 interacts with Trac (physical association; Trac dna). chromatin immunoprecipitation assay, thymocyte, PMID 19596981
Gfi1 interacts with Gata3 (physical association; Gata3 dna). chromatin immunoprecipitation assay, natural helper lymphocyte, PMID 24141388
Il7r interacts with Gata3 (physical association; Il7r dna). chromatin immunoprecipitation assay, T cell, spleen, PMID 23708251
Myc interacts with Gata3 (physical association; Myc dna). chromatin immunoprecipitation assay, T cell, spleen, PMID 23708251